(4aR,10bS)-Noroxomaritidine <=> (4aR,10bS)-Normaritidine
KEGG reaction R11754

Equation:
(4aR,10bS)-Noroxomaritidine <=> (4aR,10bS)-Normaritidine

Compounds:
* (4aR,10bS)-Noroxomaritidine (C21406, C16H17NO3)
* (4aR,10bS)-Normaritidine (C21635, C16H19NO3)

Substrate-product pairs:
* (4aR,10bS)-Noroxomaritidine / (4aR,10bS)-Normaritidine (RC02077)

Pathways:
* Isoquinoline alkaloid biosynthesis (map00950)
* Biosynthesis of secondary metabolites (map01110)

Comment:
* unclear reaction
